MIBiG BGC0002642: clipibycyclene

Organism: Streptomyces cattleya NRRL 8057 = DSM 46488 (NCBI taxon 1003195)
Biosynthetic class: other ('Alkaloid')
Locus: CP003219.1, positions 6178796-6236650. Evidence linking the locus to the compound: Heterologous expression
Annotation: completeness unknown, quality questionable.

Compounds
clipibycyclene: C18H22N2O5, 346.1528 Da; SMILES O=C1N2CC(O)C2=CC=C(NC(/C=C/C(C)=C/C=C/C(O)CC)=O)O1; bioactivity: Enzyme inhibition; structure evidence: Mass spectrometry [doi:10.1038/s41564-022-01073-4]

Genes, in cluster order
SCATT_57410 (AEW98112.1; 161 aa, - strand): putative transmembrane protein
SCATT_57420 (AEW98113.1; 196 aa, + strand): MarR family transcriptional regulator. predicted role: regulatory
SCATT_57440 (AEW98115.1; 45 aa, - strand): hypothetical protein
SCATT_57430 (AEW98114.1; 69 aa, + strand): hypothetical protein
SCATT_57450 (AEW98116.1; 415 aa, - strand): putative type B carboxylesterase
SCATT_57460 (AEW98117.1; 443 aa, + strand): 2-polyprenyl-6-methoxyphenol hydroxylase-like oxidoreductase. predicted role: biosynthetic, additional
SCATT_57470 (AEW98118.1; 263 aa, + strand): hypothetical protein. predicted role: biosynthetic; domains AfsA
SCATT_57480 (AEW98119.1; 225 aa, + strand): hypothetical protein
SCATT_57490 (AEW98120.1; 406 aa, + strand): TMC biosynthetic enzyme L2. predicted role: biosynthetic, additional
SCATT_57500 (AEW98121.1; 365 aa, + strand): TMC biosynthetic enzyme L4
SCATT_57510 (AEW98122.1; 453 aa, + strand): crotonyl-CoA reductase. predicted role: biosynthetic, additional; domain order PKS_ER
SCATT_57520 (AEW98123.1; 286 aa, + strand): putative citrate lyase beta subunit
SCATT_57530 (AEW98124.1; 279 aa, + strand): putative cyclase
SCATT_57540 (AEW98125.1; 482 aa, + strand): putative MmgE/PrpD family protein
SCATT_57550 (AEW98126.1; 300 aa, - strand): transcriptional regulator, LysR family. predicted role: regulatory
SCATT_57560 (AEW98127.1; 168 aa, + strand): hypothetical protein
SCATT_57570 (AEW98128.1; 240 aa, + strand): hypothetical protein. predicted role: other
SCATT_57580 (AEW98129.1; 199 aa, - strand): tetR family regulatory protein. predicted role: regulatory
SCATT_57590 (AEW98130.1; 192 aa, - strand): transcriptional regulator, TetR family. predicted role: regulatory
SCATT_57600 (AEW98131.1; 407 aa, + strand): 3-oxoacyl-(acyl-carrier-protein) synthase 2. predicted role: biosynthetic, additional; domain order PKS_KS(Iterative-KS)
SCATT_57610 (AEW98132.1; 400 aa, + strand): cytochrome P450-like enzyme. predicted role: biosynthetic, additional; domains p450
SCATT_57620 (AEW98133.1; 676 aa, + strand): putative type-I PKS. predicted role: biosynthetic, additional; domain order PKS_KS(Hybrid-KS) - PKS_PP
SCATT_57630 (AEW98134.1; 2239 aa, + strand): polyketide synthase. predicted role: biosynthetic; domain order PKS_KS(Modular-KS) - PKS_AT - PKS_DH - PKS_KR - ACP - Heterocyclization
SCATT_57640 (AEW98135.1; 904 aa, + strand): amino acid adenylation domain-containing protein. predicted role: biosynthetic; domain order AMP-binding - PCP - Thioesterase
SCATT_57650 (AEW98136.1; 462 aa, + strand): integral membrane transport protein. predicted role: transport
SCATT_57660 (AEW98137.1; 651 aa, + strand): putative transcriptional regulator, PucR family
SCATT_57670 (AEW98138.1; 212 aa, + strand): DsbA oxidoreductase
SCATT_57680 (AEW98139.1; 156 aa, - strand): 3-demethylubiquinone-9 3-methyltransferase
SCATT_57690 (AEW98140.1; 149 aa, - strand): cyclase/dehydrase. domain order Polyketide_cyc
SCATT_57700 (AEW98141.1; 414 aa, - strand): ferredoxin reductase. predicted role: biosynthetic, additional; domains Pyr_redox_2
SCATT_57710 (AEW98142.1; 64 aa, - strand): protein of unknown function DUF1271. predicted role: other
SCATT_57720 (AEW98143.1; 405 aa, - strand): putative cytochrome P450. predicted role: biosynthetic, additional; domains p450
SCATT_57730 (AEW98144.1; 221 aa, - strand): TetR family transcriptional regulator. predicted role: regulatory
SCATT_57740 (AEW98145.1; 223 aa, - strand): hypothetical protein
SCATT_57750 (AEW98146.1; 297 aa, - strand): NDP-hexose 4-ketoreductase. predicted role: biosynthetic, additional; domains RmlD_sub_bind
SCATT_57760 (AEW98147.1; 237 aa, - strand): putative mannose-1-phosphate guanyltransferase. predicted role: biosynthetic, additional; domains NTP_transf_3
SCATT_57770 (AEW98148.1; 325 aa, - strand): UDP-glucose 4-epimerase. predicted role: biosynthetic, additional; domain order NAD_binding_4
SCATT_57780 (AEW98149.1; 464 aa, - strand): hypothetical protein
SCATT_57790 (AEW98150.1; 470 aa, - strand): glycosyltransferase. predicted role: biosynthetic, additional; domains Glycos_transf_1
SCATT_57800 (AEW98151.1; 762 aa, - strand): hypothetical protein
SCATT_57820 (AEW98153.1; 61 aa, - strand): hypothetical protein
SCATT_57810 (AEW98152.1; 601 aa, - strand): A-factor biosynthesis protein AfsA-like protein. predicted role: biosynthetic; domains AfsA
SCATT_57830 (AEW98154.1; 227 aa, + strand): KsbA. predicted role: regulatory
SCATT_57840 (AEW98155.1; 189 aa, - strand): transposase IS4 family protein. predicted role: other

References: PMID 35246663, doi:10.1038/s41564-022-01073-4